Data on one enzyme class from the literature (BRENDA) (part 5 of 5)
Reaction: ATP + H2O + H+[side 1] + K+[side 2] = ADP + phosphate + H+[side 2] + K+[side 1]
Natural substrates and products in Cavia porcellus: ATP + H2O + H+/in + K+/out -> ADP + phosphate + H+/out + K+/in [Belisario 2010]
Substrates and products in Cavia porcellus: ATP + H2O + H+/in + K+/out -> ADP + phosphate + H+/out + K+/in (a Na+-independent, ouabain-sensitive H+/K+-exchange. K+ can be replaced by H+ in the enzyme reaction cycle, however pH-induced conformational changes cannot be discarded) [Belisario 2010]; CTP + H2O + H+/in + K+/out -> CDP + phosphate + H+/out + K+/in (a Na+-independent, ouabain-sensitive H+/K+-exchange, low activity with CTP) [Belisario 2010]; GTP + H2O + H+/in + K+/out -> GDP + phosphate + H+/out + K+/in (a Na+-independent, ouabain-sensitive H+/K+-exchange, low activity with GTP) [Belisario 2010]; ITP + H2O + H+/in + K+/out -> IDP + phosphate + H+/out + K+/in (a Na+-independent, ouabain-sensitive H+/K+-exchange, low activity with ITP) [Belisario 2010]; the enzyme is phosphorylated from [32P]-gamma-ATP, forming an acyl-phosphate bond, in an Mg2+-dependent, vanadate-sensitive process [Belisario 2010]; UTP + H2O + H+/in + K+/out -> UDP + phosphate + H+/out + K+/in (a Na+-independent, ouabain-sensitive H+/K+-exchange, low activity with UTP) [Belisario 2010]
Metals and ions in Cavia porcellus: Cs+ (activates) [Belisario 2010]; K+ (activates, activation by K+ is independent of the accompanying anion, obtaining maximal activity at about 0.5 mM and pH 7.4, Km is 1.9 mM, not effective at pH 6.6) [Belisario 2010]; Mg2+ (dependent on, optimally at 5 mM, Km is 3.4 mM or 0.5 mM with optimal ATP concentration) [Belisario 2010]; H+/K+-ATPase is Na+-independent, Mg2+-dependent, and activated by K+, Rb+, Cs+, and NH4 + but not by Na+, Li+, or N-methyl-glucamine [Belisario 2010]; NH4+ (activates) [Belisario 2010]; Rb+ (activates) [Belisario 2010]
Inhibitors (-) in Cavia porcellus: ATP (ATP concentrations over 5 mM induce H+/K+-ATPase activity inhibition, suggesting the existence of ATP-regulatory sites) [Belisario 2010]; no inhibition by SCH-28080 and bafilomycin-A [Belisario 2010]; Ouabain [Belisario 2010]; vanadate [Belisario 2010]
IC50 in Cavia porcellus: 0.0016 mM for vanadate (pH 7.4, temperature not specified in the publication) [Belisario 2010]; 0.0017 mM for Ouabain (pH 7.4, temperature not specified in the publication) [Belisario 2010]
KM in Cavia porcellus: kinetics at different pH, overview [Belisario 2010]; 0.0245 mM for ATP (pH 7.4, temperature not specified in the publication, with optimal concentration of ATP, Mg2+ and K+) [Belisario 2010]; 0.0494 mM for ATP (pH 7.0, temperature not specified in the publication, with optimal concentration of ATP, Mg2+ and K+) [Belisario 2010]
Specific activity in Cavia porcellus: 0.07 µmol/min/mg (native ouabain-insensitive H+/K+-ATPase from colonic apical plasma membranes, pH not specified in the publication, temperature not specified in the publication) [Belisario 2010]; 0.544 µmol/min/mg (native ouabain-sensitive H+/K+-ATPase from colonic apical plasma membranes, pH not specified in the publication, temperature not specified in the publication) [Belisario 2010]; 2.045 µmol/min/mg (purified native ouabain-sensitive H+/K+-ATPase, pH not specified in the publication, temperature not specified in the publication) [Belisario 2010]
Function in Cavia porcellus: physiological function (distal colon absorbs K+ through a Na+-independent, ouabain-sensitive H+/K+-exchange, associated to an apical ouabain-sensitive H+/K+-ATPase) [Belisario 2010]
Localisation in Cavia porcellus: the H+/K+-ATPase and Na+/K+-ATPase, EC 3.6.3.9, are not located at the same sub-cellular fraction. The ouabain-insensitive K+-ATPase resembles better the distribution of the Na+/K+-ATPase, suggesting that can be associated with the colonocyte basolateral plasma membrane [Belisario 2010]; plasma membrane (apical not basolateral) [Belisario 2010]
Source tissue in Cavia porcellus: colon (distal) [Belisario 2010]; colonocyte [Belisario 2010]
Post-translational modification in Cavia porcellus: phosphoprotein (the enzyme is phosphorylated from [32P]-gamma-ATP, forming an acyl-phosphate bond, in an Mg2+-dependent, vanadate-sensitive process, and inhibited by hydroxylamine) [Belisario 2010]
Subunits in Cavia porcellus: dimer (1 * 100000, alpha-subunit, + 1 * 500000, beta-subunit, alpha/beta, SDS-PAGE) [Belisario 2010]; H+/K+-ATPase is an alpha/beta-heterodimer, whose subunits, identified by Tandem-mass spectrometry, seem to correspond to HKalpha2 and Na+/K+-ATPase beta1-subunit, respectively [Belisario 2010]
Molecular weight in Cavia porcellus: 100000 Da (1 * 100000, alpha-subunit, + 1 * 500000, beta-subunit, alpha/beta, SDS-PAGE) [Belisario 2010]; 500000 Da (1 * 100000, alpha-subunit, + 1 * 500000, beta-subunit, alpha/beta, SDS-PAGE) [Belisario 2010]
pH optimum in Cavia porcellus: 6.6-7.4 (the optimal pH for the ouabain-sensitive ATPase activity in the presence of K+ is pH 7.4, while the optimum pH for this activity, in the absence of K+, is pH 6.6) [Belisario 2010]
Storage in Cavia porcellus: -70°C, purified enzyme, loss of over 90% activity without additive, 65% activity remaining with 25% added, over 95% remaining with addtion of 10% DMSO [Belisario 2010]
Purification in Cavia porcellus: native ouabain-sensitive H+/K+-ATPase 106.5fold from isolated guinea-pig distal colon apical plasma membranes by solubilization with SDS, and discontinuous sucrose gradient centrifugation, separation from the ouabain-insensitive K+-ATPase [Belisario 2010]
Substrates and products in Mesocricetus auratus: 2'-deoxyATP + H2O + H+/in + K+/out -> 2'-deoxyADP + phosphate + H+/out + K+/in (70% of the activity with ATP) [Chatterjee 1995]; ADP + H2O + H+/in + K+/out -> AMP + phosphate + H+/out + K+/in (14% of the activity with ATP) [Chatterjee 1995]; ATP + H2O + H+/in + K+/out -> ADP + phosphate + H+/out + K+/in [Chatterjee 1995]; CTP + H2O + H+/in + K+/out -> CDP + phosphate + H+/out + K+/in (20% of the activity with ATP) [Chatterjee 1995]; GTP + H2O + H+/in + K+/out -> GDP + phosphate + H+/out + K+/in (6% of the activity with ATP) [Chatterjee 1995]; ITP + H2O + H+/in + K+/out -> IDP + phosphate + H+/out + K+/in (5% of the activity with ATP) [Chatterjee 1995]; UTP + H2O + H+/in + K+/out -> UDP + phosphate + H+/out + K+/in (40% of the activity with ATP) [Chatterjee 1995]
Metals and ions in Mesocricetus auratus: Cs+ (activates, Km: 1.25 mM, monovalent cations stimulate in the order of decreasing efficacy: Tl+, K+, Rb+, NH4+, Cs+) [Chatterjee 1995]; K+ (maximum activation at 5-10 mM, Km: 0.34 mM, monovalent cations stimulate in the order of decreasing efficacy: Tl+, K+, Rb+, NH4+, Cs+) [Chatterjee 1995]; Mg2+ (activates) [Chatterjee 1995]; Mn2+ (77% of the activation with Mg2+, in absence of Mg2+) [Chatterjee 1995]; NH4+ (activates, Km: 3.64 mM, monovalent cations stimulate in the order of decreasing efficacy: Tl+, K+, Rb+, NH4+, Cs+) [Chatterjee 1995]; Rb+ (activates, Km: 0.43 mM, monovalent cations stimulate in the order of decreasing efficacy: Tl+, K+, Rb+, NH4+, Cs+) [Chatterjee 1995]; Tl+ (activates, Km: 0.03 mM, monovalent cations stimulate in the order of decreasing efficacy: Tl+, K+, Rb+, NH4+, Cs+) [Chatterjee 1995]
Inhibitors (-) in Mesocricetus auratus: amiloride [Chatterjee 1995]; Ca2+ (2 mM, complete inhibition) [Chatterjee 1995]; F- [Chatterjee 1995]; Mn2+ (in presence of Mg2+) [Chatterjee 1995]; N,N'-dicyclohexylcarbodiimide [Chatterjee 1995]; Na+ (above 100 mM, 60-70% inhibition) [Chatterjee 1995]; Nbd-Cl [Chatterjee 1995]; oligomycin [Chatterjee 1995]; Omeprazole [Chatterjee 1995]; SCH28080 [Chatterjee 1995]; vanadate [Chatterjee 1995]
KM in Mesocricetus auratus: 0.34 mM for K+ [Chatterjee 1995]
Localisation in Mesocricetus auratus: membrane [Chatterjee 1995]
Source tissue in Mesocricetus auratus: stomach (gastric mucosa) [Chatterjee 1995]
pH optimum in Mesocricetus auratus: 6.8 [Chatterjee 1995]
Storage in Mesocricetus auratus: -80°C, in glycerol containing buffer, stable for more than 6 months [Chatterjee 1995]
Reaction and mechanism in Xenopus laevis: ATP + H2O + H+[side 1] + K+[side 2] = ADP + phosphate + H+[side 2] + K+[side 1] (mechanistic modeling of the physiological events linking subcellular processes to largescale patterning involving the enzyme) [Aw 2008]
Natural substrates and products in Xenopus laevis: ATP + H2O + H+/in + K+/out -> ADP + phosphate + H+/out + K+/in (the Kir4.1 potassium channel, while symmetrically expressed in a dynamic fashion during early cleavages, is required for normal LR asymmetry of frog embryos. Thus, Kir4.1 is an ideal candidate for the K+ ion exit path needed to allow the electroneutral H+/K+-ATPase to generate voltage gradients, overview) [Aw 2008]; ATP + H2O + H+/in + K+/out -> ADP + phosphate + H+/out + K+/in [Morokuma 2008]; the potassium channel KCNQ1, a 6-transmembrane member of the K+ channel family, provides an exit path for K+ ions brought in by the H+,K+-ATPase, overview. The KCNQ1 channel is also required for gastric acid secretion, where it works together with the H+/K+-ATPase [Morokuma 2008]
Substrates and products in Xenopus laevis: ATP + H2O + H+/in + K+/out -> ADP + phosphate + H+/out + K+/in [Aw 2008]; ATP + H2O + H+/in + K+/out -> ADP + phosphate + H+/out + K+/in (the H+,K+-ATPase is electroneutral, exchanging two positive charges in each cycle) [Morokuma 2008]
Cofactors in Xenopus laevis: ATP [Morokuma 2008]
Localisation in Xenopus laevis: cytoskeleton (H+/K+-ATPase localization along two axes is dependent on intracellular transport machinery, overview) [Aw 2008]; membrane [Aw 2008]
Source tissue in Xenopus laevis: embryo [Aw 2008, Morokuma 2008]
Natural substrates and products in Tridacna squamosa: ATP + H2O + H+/in + K+/out -> ADP + phosphate + H+/out + K+/in [Ip 2015]
Metals and ions in Tridacna squamosa: H+ (activates) [Ip 2015]; K+ (activates) [Ip 2015]; NH4+ (can substitute for K+ to activate the enzyme) [Ip 2015]
Inhibitors (-) in Tridacna squamosa: oligomycin [Ip 2015]
Expression in Tridacna squamosa: down-regulated (exposure to light for 12 h leads to a significant decrease in H+/NH+4-activated enzyme activity from the outer mantle) [Ip 2015]; exposure to light for 12 h does not affect the H+/NH+4-activated enzyme activity from the inner mantle [Ip 2015]; up-regulated (exposure to light for 12 h leads to a significant increase in H+/NH+4-activated-HKA activity from ctenidia) [Ip 2015]
Source tissue in Tridacna squamosa: ctenidium [Ip 2015]; mantle [Ip 2015]
Reaction and mechanism in Gallus gallus: ATP + H2O + H+[side 1] + K+[side 2] = ADP + phosphate + H+[side 2] + K+[side 1] (mechanistic modeling of the physiological events linking subcellular processes to largescale patterning involving the enzyme) [Aw 2008]
Natural substrates and products in Gallus gallus: ATP + H2O + H+/in + K+/out -> ADP + phosphate + H+/out + K+/in (the known requirement for H+/K+-ATPase function in chick asymmetry does not function through effects on the circumferential expression pattern of Connexin43, physiological function, overview) [Aw 2008]
Substrates and products in Gallus gallus: ATP + H2O + H+/in + K+/out -> ADP + phosphate + H+/out + K+/in [Aw 2008]
Inhibitors (-) in Gallus gallus: H+/K+-ATPase inhibition does not affect Cx43 expression in chicken [Aw 2008]
Localisation in Gallus gallus: cytoskeleton (H+/K+-ATPase localization along two axes is dependent on intracellular transport machinery, overview) [Aw 2008]; membrane [Aw 2008]
Source tissue in Gallus gallus: embryo (H+/K+-ATPase and Kir4.1 are expressed in the primitive streak) [Aw 2008]
Variants in Gallus gallus: a LacZ fusion enzyme fused to motor proteins reveals endogenous polarity in the cytoplasmic transport machinery, overview [Aw 2008]
Localisation in Hypanus sabinus: cytoplasm [Choe 2004]
Source tissue in Hypanus sabinus: epithelial cell [Choe 2004]; gastric gland [Choe 2004]; gill (enzyme expression 2.39fold greater in freshwater-acclimated stingrays than seawater stringrays) [Choe 2004]; mucosa [Choe 2004]; stomach [Choe 2004]
Application in Hypanus sabinus: enzyme expression increases during freshwater acclimation but not exposure to hypercapnia [Choe 2004]
Natural substrates and products in Necturus maculosus: ATP + H2O + H+/in + K+/out -> ADP + phosphate + H+/out + K+/in (involved in urinary acidification) [Planelles 1991]
Substrates and products in Necturus maculosus: ATP + H2O + H+/in + K+/out -> ADP + phosphate + H+/out + K+/in [Planelles 1991]
Inhibitors (-) in Necturus maculosus: imidazopyridine [Planelles 1991]; Omeprazole [Planelles 1991]; SCH28080 [Planelles 1991]; vanadate [Planelles 1991]
KM in Necturus maculosus: 0.3 mM for K+ [Planelles 1991]
Source tissue in Necturus maculosus: nephron (high activity in the late distal and collecting tubules, undetectable in the proximal convoluted tubule and early distal tubule) [Planelles 1991]
Localisation in Triturus carnifex: cytoplasm (subapical region of oxynticopeptic cells) [Liquori 2005]; membrane (luminal region) [Liquori 2005]
Source tissue in Triturus carnifex: gastric gland (both in oral and in aboral regions) [Liquori 2005]; oxynticopeptic cells, not present in pyloric glands [Liquori 2005]; stomach (secretion does not vary significantly along the longitudinal axis of the stomach) [Liquori 2005]
Application in Triturus carnifex: presence of fucosyl residues in N-linked oligosaccharidic chains in glyocoproteins of beta-H,K-ATPase subunits [Liquori 2005]
Natural substrates and products in Lytechinus variegatus: ATP + H2O + H+/in + K+/out -> ADP + phosphate + H+/out + K+/in [Schatzberg 2015]
Inhibitors (-) in Lytechinus variegatus: SCH28080 (potent competitive inhibitor) [Schatzberg 2015]
Function in Lytechinus variegatus: physiological function (enzyme activity is continuously required during biomineralization) [Schatzberg 2015]
Source tissue in Lytechinus variegatus: embryo [Schatzberg 2015]
Natural substrates and products in Turtle: ATP + H2O + H+/in + K+/out -> ADP + phosphate + H+/out + K+/in (primary role may be in active potassium reabsorption) [Gluck 1993]
Substrates and products in Turtle: ATP + H2O + H+/in + K+/out -> ADP + phosphate + H+/out + K+/in [Gluck 1993]
Source tissue in Turtle: urinary bladder (the enzyme is located exclusively in the distal nephron) [Gluck 1993]
Subunits in Turtle: dimer (enzyme contains one alpha and one beta subunit) [Gluck 1993]
Natural substrates and products in Hordeum vulgare: ATP + H2O + H+[side 1] + K+[side 2] -> ADP + phosphate + H+[side 2] + K+[side 1] [Feng 2015]
Function in Hordeum vulgare: physiological function (the enzyme plays an important role in drought tolerance in barley cultivar XZ5) [Feng 2015]
Expression in Hordeum vulgare: up-regulated (PEG and mannitol treatments induce marked increases in H+-K+-ATPase in barley cultivars XZ5 and Tadmor) [Feng 2015]
Natural substrates and products in Pelophylax ridibundus: ATP + H2O + H+/in + K+/out -> ADP + phosphate + H+/out + K+/in (involved in urinary acidification) [Planelles 1991]
Substrates and products in Pelophylax ridibundus: ATP + H2O + H+/in + K+/out -> ADP + phosphate + H+/out + K+/in [Planelles 1991]
Source tissue in Pelophylax ridibundus: nephron (high activity in the late distal and collecting tubules, undetectable in the proximal convoluted tubule and early distal tubule) [Planelles 1991]
Substrates and products in Rhinella marina: ATP + H2O + H+/in + K+/out -> ADP + phosphate + H+/out + K+/in [Grishin 1999]
Source tissue in Rhinella marina: urinary bladder (bladder epithelial cells) [Grishin 1999]
Application in Komagataella pastoris: role of the beta subunit in stabilizing conformations of the enzyme with occluded K+ ions, alpha/beta subunit interactions may be required to compensate for the tendency of occluded K+ ions to destabalize the trans-membrane segments and are effective only in the context of correct phospholipid-protein interactions [Cohen 2005]
Substrates and products in Frog: ATP + H2O + H+/in + K+/out -> ADP + phosphate + H+/out + K+/in [De Pont 1981]

Enzyme: EC 7.2.2.19: H+/K+-exchanging ATPase.
Protein in Cavia porcellus: male guinea pigs [Belisario 2010]
Names used in Cavia porcellus: H+/K+-ATPase [Belisario 2010]; ouabain-sensitive H+/K+-ATPase [Belisario 2010]
Protein in Mesocricetus auratus: i.e. Syrian hamster [Chatterjee 1995]
Protein in Xenopus laevis: studied in [Aw 2008, Morokuma 2008]
Names used in Xenopus laevis: electroneutral H+/K+-ATPase [Aw 2008]; H+/K+-ATPase [Aw 2008]; H,K-ATPase [Aw 2008]; H+,K+-ATPase [Morokuma 2008]
Protein in Tridacna squamosa: studied in [Ip 2015]
Names used in Tridacna squamosa: H+/K+-ATPase [Ip 2015]; HKA [Ip 2015]
Protein in Gallus gallus: studied in [Aw 2008]
Names used in Gallus gallus: electroneutral H+/K+-ATPase [Aw 2008]; H+/K+-ATPase [Aw 2008]; H,K-ATPase [Aw 2008]
Protein in Hypanus sabinus: Q7SZD4 [Choe 2004]
Names used in Hypanus sabinus: H+-K+-ATPase [Choe 2004]; HKalpha1 [Choe 2004]
Protein in Necturus maculosus: studied in [Planelles 1991]
Protein in Triturus carnifex: studied in [Liquori 2005]
Names used in Triturus carnifex: H,K-ATPase [Liquori 2005]
Protein in Lytechinus variegatus: sea urchin [Schatzberg 2015]
Names used in Lytechinus variegatus: H+/K+-ATPase [Schatzberg 2015]; HKA [Schatzberg 2015]
Protein in Turtle: studied in [Gluck 1993]
Protein in Hordeum vulgare: cultivars XZ5, Tadmor, and ZJU9 [Feng 2015]
Names used in Hordeum vulgare: H+-K+-ATPase [Feng 2015]
Protein in Pelophylax ridibundus: studied in [Planelles 1991]
Protein in Rhinella marina: studied in [Grishin 1999]
Protein in Komagataella pastoris: studied in [Cohen 2005]
Names used in Komagataella pastoris: H+,K+-ATPase [Cohen 2005]
Protein in Frog: studied in [De Pont 1981]

References:
[Chatterjee 1995] Chatterjee, P.K.; Das, P.K. Characterization of Syrian hamster gastric mucosal H+,K+-ATPase (1995), Mol. Cell. Biochem., 148, 95-103.
[Gluck 1993] Gluck, S.L.; Nelson, M.D.; Lee, B.S. Properties and regulation of the renal vacuolar H+-ATPase and H+-K+-ATPase (1993), Curr. Opin. Nephrol. Hypertens., 2, 715-724.
[Grishin 1999] Grishin, A.V.; Reinhard, J.; Dunbar, L.A.; Courtois-Coutry, N.; Wang, T.; Giebisch, G.; Caplan, M.J. Nongastric H+,K+-ATPase: Cell biologic and functional properties (1999), Semin. Nephrol., 19, 421-430.
[Planelles 1991] Planelles, G.; Anagnostopoulos, T.; Cheval, L.; Doucet, A. Biochemical and functional characterization of H+-K+-ATPase in distal amphibian nephron (1991), Am. J. Physiol., 260, F806-812.
[De Pont 1981] De Pont, J.J.H.H.M.; Bonting, S.L. Anion-sensitive ATPase and (K++H+)-ATPase (1981), New Compr. Biochem., 2, 209-234.
[Liquori 2005] Liquori, G.E.; Zizza, S.; Mastrodonato, M.; Scillitani, G.; Calamita, G.; Ferri, D. Pepsinogen and H,K-ATPase mediate acid secretion in gastric glands of Triturus carnifex (Amphibia, Caudata) (2005), Acta Histochem., 107, 133-141.
[Choe 2004] Choe, K.P.; Verlander, J.W.; Wingo, C.S.; Evans, D.H. A putative H+-K+-ATPase in the Atlantic stingray, Dasyatis sabina: primary sequence and expression in gills (2004), Am. J. Physiol., 287, R981-R991.
[Cohen 2005] Cohen, E.; Goldshleger, R.; Shainskaya, A.; Tal, D.M.; Ebel, C.; le Maire, M.; Karlish, S.J.D. Purification of Na+,K+-ATPase expressed in Pichia pastoris reveals an essential role of phospholipid-protein interactions (2005), J. Biol. Chem., 280, 16610-16618.
[Aw 2008] Aw, S.; Adams, D.S.; Qiu, D.; Levin, M. H,K-ATPase protein localization and Kir4.1 function reveal concordance of three axes during early determination of left-right asymmetry (2008), Mech. Dev., 125, 353-372.
[Morokuma 2008] Morokuma, J.; Blackiston, D.; Levin, M. KCNQ1 and KCNE1 K+ channel components are involved in early left-right patterning in Xenopus laevis embryos (2008), Cell. Physiol. Biochem., 21, 357-372.
[Belisario 2010] Belisario, D.C.; Rocafull, M.A.; del Castillo, J.R. Purification and characterization of the ouabain-sensitive H+/K+-ATPase from guinea-pig distal colon (2010), Arch. Biochem. Biophys., 496, 21-32.
[Schatzberg 2015] Schatzberg, D.; Lawton, M.; Hadyniak, S.; Ross, E.; Carney, T.; Beane, W.; Levin, M.; Bradham, C. H+/K+ ATPase activity is required for biomineralization in sea urchin embryos (2015), Dev. Biol., 406, 259-270.
[Ip 2015] Ip, Y.; Ching, B.; Hiong, K.; Choo, C.; Boo, M.; Wong, W.; Chew, S. Light induces changes in activities of Na+/K+-ATPase, H+/K+-ATPase and glutamine synthetase in tissues involved directly or indirectly in light-enhanced calcification in the giant clam, Tridacna squamosa (2015), Front. Physiol., 6, 68.
[Feng 2015] Feng, X.; Liu, W.; Zeng, F.; Chen, Z.; Zhang, G.; Wu, F. K+ Uptake, H+-ATPase pumping activity and Ca2+ efflux mechanism are involved in drought tolerance of barley (2015), Environ. Exp. Bot., 129, 57-66 .